# ABL1
Type: protein
Organism: Homo sapiens
Identifier: P00519
Protein name: Tyrosine-protein kinase ABL1

Targets:
1. ABL1 down-regulates CRKL (indirect). PMID 21779437
2. ABL1 up-regulates GRAP by binding. PMID 23399893
3. ABL1 up-regulates ABI1 by phosphorylation at Tyr213. PMID 21320496
4. ABL1 up-regulates the activity of ABL1 by phosphorylation at Tyr393. PMID 8441409, PMID 11781820, PMID 10964922
5. ABL1 up-regulates ABL2 by phosphorylation at Tyr261. PMID 15735735
6. ABL1 up-regulates the activity of AHSA1 by phosphorylation at Tyr223. PMID 26235616
7. ABL1 up-regulates APBB1 by phosphorylation at Tyr547. PMID 15031292
8. ABL1 up-regulates ATR by phosphorylation at Tyr310, Tyr291. PMID 20798688
9. ABL1 up-regulates the activity of BCAR1 by phosphorylation. PMID 17615370
10. ABL1 up-regulates the activity of CASP9 by phosphorylation at Tyr153. PMID 15657060
11. ABL1 up-regulates CASP9 by phosphorylation at Tyr153. PMID 15657060
12. ABL1 up-regulates the activity of CAT by phosphorylation at Tyr386, Tyr231. PMID 12777400
13. ABL1 up-regulates CAT by phosphorylation at Tyr386, Tyr231. PMID 12950161
14. ABL1 up-regulates the activity of CD19 by phosphorylation at Tyr508. PMID 11120811
15. ABL1 up-regulates the activity of CDK5 by phosphorylation at Tyr15. PMID 10896159
16. ABL1 up-regulates CEBPB by phosphorylation at Tyr78. PMID 19563810
17. ABL1 stabilizes CKMT1A by phosphorylation at Tyr153. PMID 30174304
18. ABL1 up-regulates the quantity of CLASP2 by phosphorylation. PMID 24520051
19. ABL1 up-regulates the activity of CLASRP by phosphorylation. PMID 24520051
20. ABL1 up-regulates the activity of CTTN by phosphorylation at Tyr486. PMID 20861316
21. ABL1 up-regulates the activity of DCBLD2 by phosphorylation. PMID 29025973
22. ABL1 up-regulates DDX5 by phosphorylation at Tyr593. PMID 17018282
23. ABL1 up-regulates the activity of DGCR8 by phosphorylation at Tyr267. PMID 26126715
24. ABL1 up-regulates the activity of DLG4 by phosphorylation at Tyr533. PMID 20220006
25. ABL1 up-regulates the activity of DNM1L by phosphorylation at Tyr449, Tyr368, Tyr266. PMID 29022905
26. ABL1 up-regulates EGFR by phosphorylation at Tyr1172, Tyr1197. PMID 16943190
27. ABL1 up-regulates the activity of ERCC6 by phosphorylation at Tyr932. PMID 17626041
28. ABL1 up-regulates the activity of ERCC6 by phosphorylation. PMID 17626041
29. ABL1 up-regulates ESR1 by phosphorylation at Tyr219, Tyr52. PMID 20101225
30. ABL1 up-regulates the activity of GLO1 by phosphorylation at Tyr136. PMID 34838714
31. ABL1 up-regulates the activity of GMNN by phosphorylation at Tyr150. PMID 24789045
32. ABL1 up-regulates the activity of GPX1 by phosphorylation at Tyr98. PMID 12893824
33. ABL1 up-regulates the activity of HDAC1 by phosphorylation. PMID 25561363
34. ABL1 stabilizes HDAC2 by phosphorylation at Tyr222. PMID 25219501
35. ABL1 up-regulates the activity of HIPK2 by phosphorylation at Tyr367. PMID 25944899
36. ABL1 up-regulates the activity of IRF3 by phosphorylation at Tyr292. PMID 30842273
37. ABL1 up-regulates the activity of JAK2 by phosphorylation at Tyr1007. PMID 11593427
38. ABL1 up-regulates the activity of JUN by phosphorylation at Tyr170. PMID 10637231
39. ABL1 up-regulates LASP1 by phosphorylation at Tyr171. PMID 15138294
40. ABL1 up-regulates the activity of MAP3K1 by phosphorylation. PMID 10866655
41. ABL1 up-regulates the activity of MAP4K1 by phosphorylation at Tyr232. PMID 11278340
42. ABL1 up-regulates the activity of MAVS by phosphorylation. PMID 19914245
43. ABL1 up-regulates the activity of MICAL1 by phosphorylation. PMID 28689759
44. ABL1 stabilizes MLH1 by phosphorylation. PMID 36338985
45. ABL1 stabilizes MUC1 by phosphorylation at Tyr1243. PMID 16888623
46. ABL1 up-regulates the activity of MYC by phosphorylation at Tyr74. PMID 23318434
47. ABL1 up-regulates MYLK by phosphorylation at Tyr846, Tyr464, Tyr231, Tyr556. PMID 20861316
48. ABL1 up-regulates NCK1 by phosphorylation at Tyr105. PMID 22327338
49. ABL1 up-regulates NCOA3 by phosphorylation at Tyr1357. PMID 18765637
50. ABL1 up-regulates the activity of NOS3 by phosphorylation at Tyr81. PMID 32653904
51. ABL1 up-regulates the activity of NOX5 by phosphorylation. PMID 32792487
52. ABL1 up-regulates the activity of PAX7 by phosphorylation. PMID 33777928
53. ABL1 up-regulates the activity of PCNA by phosphorylation at Tyr211. PMID 23542172
54. ABL1 up-regulates the activity of PDGFRB by phosphorylation at Tyr686, Tyr970, Tyr934. PMID 19275932
55. ABL1 up-regulates the activity of PITX1 by phosphorylation. PMID 20563669
56. ABL1 up-regulates the activity of PLK1 by phosphorylation at Tyr425. PMID 27899378
57. ABL1 up-regulates the quantity of PPARG by phosphorylation at Tyr78, Tyr102. PMID 25368164
58. ABL1 up-regulates the activity of PRKCD by phosphorylation at Tyr155. PMID 28637715
59. ABL1 up-regulates the activity of PRKD1 by phosphorylation at Tyr463. PMID 12637538
60. ABL1 up-regulates PRKD1 by phosphorylation at Tyr463. PMID 12637538
61. ABL1 stabilizes PSMA7 by phosphorylation at Tyr106. PMID 25620702
62. ABL1 up-regulates the activity of PSTPIP1 by phosphorylation at Tyr345. PMID 11163214
63. ABL1 up-regulates the activity of PTPN11 by phosphorylation at Tyr580. PMID 18827006
64. ABL1 up-regulates the activity of PTPN6 by phosphorylation at Tyr564, Tyr536. PMID 8692915, PMID 12468540
65. ABL1 up-regulates RACK1 by phosphorylation at Tyr52. PMID 19423701
66. ABL1 up-regulates RAD51 by phosphorylation. PMID 10212258
67. ABL1 up-regulates the activity of RAD51 by phosphorylation at Tyr315. PMID 10212258, PMID 11684015
68. ABL1 up-regulates the activity of RAD52 by phosphorylation at Tyr104. PMID 12379650
69. ABL1 up-regulates the activity of RAD9A by phosphorylation at Tyr28. PMID 11971963
70. ABL1 up-regulates RAD9A by phosphorylation at Tyr28. PMID 11971963
71. ABL1 up-regulates the activity of RAPH1 by phosphorylation at Tyr456, Tyr1226, Tyr426, Tyr513. PMID 20417104
72. ABL1 up-regulates the activity of RBM39 by phosphorylation at Tyr99, Tyr95. PMID 27018250
73. ABL1 up-regulates RIN1 by phosphorylation. PMID 9144171
74. ABL1 up-regulates the quantity of SNCA by phosphorylation at Tyr39. PMID 29103051
75. ABL1 up-regulates the activity of SORBS1 by phosphorylation at Tyr326, Tyr632, Tyr360. PMID 19891780
76. ABL1 up-regulates the activity of SORBS3 by phosphorylation. PMID 16831423
77. ABL1 up-regulates the activity of STAT1 by phosphorylation at Tyr701. PMID 33644712
78. ABL1 up-regulates the activity of STAT3 by phosphorylation at Tyr705. PMID 23383209
79. ABL1 up-regulates the activity of STH by phosphorylation. PMID 21769920
80. ABL1 up-regulates STK3 by phosphorylation at Tyr81. PMID 22590567
81. ABL1 up-regulates STK3/4 (protein family) by phosphorylation. PMID 22590567
82. ABL1 up-regulates the activity of STK4 by phosphorylation at Tyr433. PMID 21715626
83. ABL1 up-regulates the activity of SYK by phosphorylation at Tyr352. PMID 23100514
84. ABL1 up-regulates the quantity of TARDBP by phosphorylation at Tyr43. PMID 36552734
85. ABL1 up-regulates the activity of TOP1 by phosphorylation at Tyr268. PMID 15448168
86. ABL1 stabilizes TP63 by phosphorylation at Tyr290, Tyr149, Tyr171. PMID 19783996
87. ABL1 up-regulates TP73 by phosphorylation at Tyr99. PMID 10391251
88. ABL1 up-regulates VAV1 by phosphorylation. PMID 11790798
89. ABL1 up-regulates the activity of VCL by phosphorylation at Tyr822. PMID 24751539
90. ABL1 up-regulates the activity of WASF2 by phosphorylation at Tyr150. PMID 16899465
91. ABL1 up-regulates the activity of WASF3 by phosphorylation at Tyr486, Tyr248, Tyr337, Tyr151. PMID 17623672
92. ABL1 up-regulates the activity of WASL by phosphorylation at Tyr175, Tyr256. PMID 16199863
93. ABL1 up-regulates WRN by phosphorylation. PMID 12944467
94. ABL1 up-regulates YAP1 by phosphorylation at Tyr407. PMID 18280240
95. ABL1 up-regulates the activity of ZNF746 by phosphorylation at Tyr137. PMID 34581802
96. ABL1 down-regulates the activity of BTK by phosphorylation at Tyr223. PMID 12445832
97. ABL1 down-regulates the activity of CDKN1B by phosphorylation at Tyr88. PMID 17254966
98. ABL1 down-regulates the quantity of CDKN1B by phosphorylation at Tyr88. PMID 17254966
99. ABL1 down-regulates the activity of CRK by phosphorylation at Tyr221. PMID 21602891, PMID 21779437
100. ABL1 down-regulates DDB2 by phosphorylation. PMID 12107171
101. ABL1 down-regulates EPHB2 by phosphorylation. PMID 11494128
102. ABL1 down-regulates the activity of FUS by phosphorylation at Tyr526. PMID 37071594
103. ABL1 down-regulates the activity of GMFG by phosphorylation at Tyr104. PMID 24818551
104. ABL1 down-regulates the activity of KAT5 by phosphorylation at Tyr294. PMID 24044023
105. ABL1 down-regulates MDM2 by phosphorylation at Tyr276, Tyr405. PMID 21081495
106. ABL1 down-regulates the activity of MDM2 by phosphorylation at Tyr394. PMID 12110584
107. ABL1 down-regulates MTOR by phosphorylation. PMID 10753870
108. ABL1 down-regulates the activity of MYOD1 by phosphorylation at Tyr30. PMID 12415271
109. ABL1 down-regulates PDGFRB by phosphorylation at Tyr686, Tyr970. PMID 19275932
110. ABL1 down-regulates the activity of PDGFRB by phosphorylation at Tyr934. PMID 19275932
111. ABL1 down-regulates the activity of PDP1 by phosphorylation at Tyr94. PMID 24962578
112. ABL1 down-regulates the activity of PLCG1 by phosphorylation at Tyr1003, Tyr771. PMID 12652307
113. ABL1 down-regulates the activity of PRDX1 by phosphorylation at Tyr194. PMID 20178744
114. ABL1 down-regulates the activity of PRDX2 by phosphorylation at Tyr193. PMID 20178744
115. ABL1 down-regulates PRKN by phosphorylation at Tyr143. PMID 20823226
116. ABL1 down-regulates PSMA7 by phosphorylation at Tyr153. PMID 16678104
117. ABL1 down-regulates RAD51 by phosphorylation at Tyr54. PMID 9461559
118. ABL1 down-regulates ROBO1 by phosphorylation at Tyr1073. PMID 10892742
119. ABL1 down-regulates SPTLC1 by phosphorylation at Tyr164. PMID 23629659
120. ABL1 down-regulates the activity of STX17 by phosphorylation at Tyr157. PMID 23006999
121. ABL1 down-regulates the activity of TERT by phosphorylation. PMID 10837221
122. ABL1 down-regulates the activity of TFEB by phosphorylation. PMID 33163944
123. ABL1 down-regulates the activity of UBE3A by phosphorylation at Tyr659. PMID 23581475
124. ABL1 down-regulates YTHDC1 by phosphorylation. PMID 15175272
125. ABL1 acts, with unknown effect, on BTK by phosphorylation at Tyr223. PMID 12445832
126. ABL1 acts, with unknown effect, on JUN by phosphorylation at Tyr170. PMID 10637231
127. ABL1 acts, with unknown effect, on LGALS3 by phosphorylation at Tyr79, Tyr107, Tyr118. PMID 20600357
128. ABL1 acts, with unknown effect, on PLSCR1 by phosphorylation at Tyr69, Tyr74. PMID 11390389
129. ABL1 acts, with unknown effect, on PRKD1 by phosphorylation at Tyr502, Tyr432. PMID 12637538
130. ABL1 acts, with unknown effect, on PSTPIP1 by phosphorylation at Tyr345. PMID 11163214
131. ABL1 acts, with unknown effect, on PTPN6 by phosphorylation at Tyr564. PMID 8692915, PMID 12468540
132. ABL1 acts, with unknown effect, on RAPGEF1 by phosphorylation at Tyr504. PMID 20581864
133. ABL1 acts, with unknown effect, on RB1 by phosphorylation at Tyr805. PMID 16158058
134. ABL1 acts, with unknown effect, on SRCIN1 by phosphorylation at Tyr396, Tyr264. PMID 23383002
135. ABL1 acts, with unknown effect, on WASL by phosphorylation at Tyr175. PMID 16199863